MNXR159936: O-antigen group O:40 polymerase yielding a long O antigen chain length (25 repeat units)

Reaction: Periplasmic O antigen group O:40 polysaccharide with a long chain length (25 repeat units) (MNXM1092334) + 24 undecaprenyl diphosphate (MNXM1364680) = 25 Periplasmic O antigen group O:40 repeat unit on undecaprenyl diphosphate carrier (MNXM1094365)
Not balanced or not checked.
Compounds:
- Periplasmic O antigen group O:40 polysaccharide with a long chain length (25 repeat units) (MNXM1092334; biggM:OA40__L)
- undecaprenyl diphosphate (MNXM1364680; chebi:53042), C55H92O7P2, charge 0, SMILES CC(C)=CCCC(C)=CCCC(C)=CCCC(C)=CCCC(C)=CCCC(C)=CCCC(C)=CCCC(C)=CCCC(C)=CCCC(C)=CCCC(C)=CCOP(=O)(O)OP(=O)(O)O
- Periplasmic O antigen group O:40 repeat unit on undecaprenyl diphosphate carrier (MNXM1094365; biggM:udcdpgalnac_b1_3_glc_b1_4_man_b1_2_glcnac_a1_3_galnac)

The same reaction in each source database:
- BiGG OA40PL (O-antigen group O:40 polymerase yielding a long O antigen chain length (25 repeat units)): 24 Undecaprenyl diphosphate + Periplasmic O antigen group O:40 polysaccharide with a long chain length (25 repeat units) = 25 Periplasmic O antigen group O:40 repeat unit on undecaprenyl diphosphate carrier
